Iron metabolism and the interaction of antioxidant defense mechanisms and their regulatory network
Targeting Ferroptosis in Tumors: Novel Marine-Derived Compounds as Regulators of Lipid Peroxidation and GPX4 Signaling. Yimao Wu, et al. Mar Drugs. 2025 Jun;23(6). PMC12194754, F2

Iron metabolism and the interaction of antioxidant defense mechanisms and their regulatory network. Figure 2 illustrates the interaction mechanisms of iron metabolism, antioxidant defense, and related signaling pathways. It involves the uptake, storage, and metabolism of iron ions as well as their relationship with the antioxidant enzyme GPX4, the nuclear factor erythroid 2-related factor 2 (Nrf2) signaling pathway, and the ACSL4(1) signaling pathway. Additionally, it demonstrates the potential effects of bioactive compounds derived from deep-sea hydrothermal vent organisms, red algae, brown algae, and other sources of iron metabolism and antioxidant defense

Possible Homo sapiens genes, matched automatically to the figure's text: GPX4, IK, DYRK3, GABPA, NFE2L2, ACSL4, PUM3
